Caption: Roles of Glycosylation in Viral Pathogenesis. The roles contributing to viral pathogenesis and host-cell strategies used to respond to viral infection are coloured blue and red, respectively. Green and pink indicate oligomannose and complex-type N-linked glycan processing states, respectively. (A) Glycoprotein Folding and Trafficking. As with all glycoproteins, glycans on viral glycoproteins aid in folding and trafficking through the host secretory pathway. (B) Glycosylation in Viral Release. Glycosylation of infected host cell proteins can influence viral spread. (C) Immune Evasion Using Secreted/Shed Glycoproteins. Viruses can shed or secrete glycoproteins to act as immune decoys. (D) Immune Evasion by Molecular Mimicry and Glycan Shielding. Extensively glycosylated viral proteins shield themselves from the host immune response by occluding the immunogenic proteinous surface with a dense coat of host-derived glycans. (E) Glycans as Attachment Factors and Enhanced Uptake by Immune Cells. Some virus envelope-displayed glycoproteins contain under-processed oligomannose-type glycans that function as host-cell attachment factors to augment or facilitate infection of immune cells. (F) Host Glycans as Attachment Factors. Viruses can recognise glycans presented on host cell-surface proteins to facilitate host cell attachment. (G) Soluble Lectins of the Innate Immune System and Complement Activation. As under-processed glycans are rarely presented on mature host cell glycoproteins [,], the innate immune system is able to recognise these glycans as pathogen-associated molecular patterns (PAMPs) using soluble lectins. (H) Glycans as Antibody Epitopes. Where glycan shielding is conserved on viral glycoproteins, it is possible for the humoral immune response, in rare cases, to elicit neutralising antibodies that target sugars as part of their epitopes.
Paper: Exploitation of glycosylation in enveloped virus pathobiology. Yasunori Watanabe, et al. Biochim Biophys Acta Gen Subj. 2019 Oct;1863(10):1480-1497. PMC6686077, F2
Pathway figure: Roles of Glycosylation in Viral Pathogenesis
